Enzyme: Transferred to 4.6.1.21
EC 3.1.27.6
Class: Hydrolases > Acting on ester bonds > Endoribonucleases producing 3'-phosphomonoesters

[Comment]
* Transferred entry: Enterobacter ribonuclease. Now EC 4.6.1.21, Enterobacter ribonuclease, since the primary reaction is that of a lyase

[History]
* EC 3.1.27.6 created 1978, modified 1981, deleted 2018
